An enzyme

## Reaction
- ATP + gamma-L-glutamyl-L-cysteine + glycine = ADP + phosphate + glutathione

## Reactions in KEGG
- ATP + gamma-L-Glutamyl-L-2-aminobutyrate + Glycine <=> ADP + Orthophosphate + Ophthalmate (R10994)
- ATP + gamma-L-Glutamyl-L-cysteine + Glycine <=> ADP + Orthophosphate + Glutathione (R00497)

## Substrates
- ATP; gamma-L-glutamyl-L-cysteine; glycine

## Products
- ADP; phosphate; glutathione

## Pathways
- Cysteine and methionine metabolism (map00270)
- Glutathione metabolism (map00480)
- Metabolic pathways (map01100)

Name of this enzyme: glutathione synthase
EC 6.3.2.3
Class: Ligases > Forming carbon-nitrogen bonds > Acid-D-amino-acid ligases (peptide synthases)
Systematic name: gamma-L-glutamyl-L-cysteine:glycine ligase (ADP-forming)
Also called: glutathione synthetase; GSH synthetase

## Orthologs
- glutamate---cysteine ligase / glutathione synthase (gshAB, K28983)
- glutathione synthase (GSS, K21456): human GSS; budding yeast GSH2; Arabidopsis GSH2
- glutathione synthase (gshB, K01920): human GSS; E. coli gshB

## History
- EC 6.3.2.3 created 1961

## References
- Law MY and Halliwell B. Purification and properties of glutathione synthetase from (Spinacia oleracea) leaves. Plant Sci 43:185-191 (1986)
- Macnicol PK. Homoglutathione and glutathione synthetases of legume seedlings - partial-purification and substrate-specificity. Plant Sci 53:229-235 (1987)
